ADAMTS7: pathway-derived functional interactions
Reactome functional interaction network. Organism: Homo sapiens.

- ADAMTS7 is acted on by [catalysis] B3GLCT, POFUT2.